Caption: Correlation of morphinan production with copy number and expression of morphinan biosynthesis genes in three Papaver species. Copy numbers of morphinan biosynthesis pathway genes were shown in a line plot on left. Production levels of thebaine, codeine, and morphine were shown in bubble plots, and the detail numbers were shown in Supplementary Fig. . The total expression of all gene copies in the stem was shown in a line plot on right. N_exp normalized expression. Source data are provided as a Source Data file.
Paper: Three chromosome-scale Papaver genomes reveal punctuated patchwork evolution of the morphinan and noscapine biosynthesis pathway. Xiaofei Yang, et al. Nat Commun. 2021;12:6030. PMC8521590, F6
Pathway figure: Copy number and expression of genes on morphinan biosynthetic pathway
